Organism: Caulobacter vibrioides (strain ATCC 19089 / CIP 103742 / CB 15) (Caulobacter crescentus)

Sub-pathway: UMP from uracil
Step 1 of 1: Uracil phosphoribosyltransferase, gene upp (CC_2268), UniProt Q9A627, EC 2.4.2.9
  UMP + diphosphate = 5-phospho-alpha-D-ribose 1-diphosphate + uracil [RHEA:13017]
  Cofactors: Mg(2+)
  Regulation: Allosterically activated by GTP.
  Evidence for the pathway: by sequence model

Pathway: UMP biosynthesis via salvage pathway (pyrimidine metabolism) in Caulobacter vibrioides (strain ATCC 19089 / CIP 103742 / CB 15) (Caulobacter crescentus).
